Secretory pathway of Hh ( Hedgehog signaling pathway )

Organism: Homo sapiens
Source: INOH (Pathway Commons 12) MI0026293

PMID: 16041759, 17916724, 18239057, 12208857, 19081070

Steps in order:

Reaction 1: Hedgehog cleavage and lipidation
Equation: Hh {cleavage site at 197-198, fragment at 24-462} -> Hh-N {cholesterol modified at 197, fragment at 24-197} + Hh-C {fragment at 198-462}
Compartment: endoplasmic reticulum
Enzyme or catalyst: Hh {cleavage site at 197-198, fragment at 24-462}
Where:
  Hh: any of DHH, SHH, IHH
  Hh-N: any of DHH, SHH, IHH
  Hh-C: any of DHH, SHH, IHH
PMID: 18239057, 12208857, 19081070, 11731473, 11729305, 16596340, 17916724, 18794343, 8824192, 7985023
Next: step 2

Reaction 2: Palmitoylation
Equation: Hh-N {cholesterol modified at 197, fragment at 24-197} -> Hh-Np {cholesterol modified at 197, fragment at 24-197, palmitoylated at 24}
Compartment: endoplasmic reticulum
Enzyme or catalyst: HHAT [endoplasmic reticulum(membrane)]
Where:
  Hh-Np: any of DHH, SHH, IHH
  HHAT: any of HHAT
PMID: 18239057, 11731473, 11729305, 16596340, 9593755, 19081070, 18534984, 17916724, 12208857, 18794343
Next: step 3

Reaction 3: Translocation
Equation: Hh-Np {palmitoylated at 24, cholesterol modified at 197, fragment at 24-197} [endoplasmic reticulum] -> Hh-Np {palmitoylated at 24, cholesterol modified at 197, fragment at 24-197} [extracellular]
Regulated by: Disp (IMR_0001374) [plasma membrane (integral to plasma membrane)]
PMID: 15205520, 12208857, 12372258, 16596340, 19081070, 18794343, 12372301, 17916724, 16041759, 18239057, 12421714

Participating genes (5): DHH, HHAT, IHH, IMR_0001374, SHH